Long-Term Effects of Ionizing Radiation on the Hippocampus: Linking Effects of the Sonic Hedgehog Pathway Activation with Radiation Response
Long-Term Effects of Ionizing Radiation on the Hippocampus: Linking Effects of the Sonic Hedgehog Pathway Activation with Radiation Response. Francesca Antonelli, et al. Int J Mol Sci. 2021 Nov;22(22):12605. PMC8624704, F5

Schematic summary of long-term radiation-induced effects in the hippocampus of WT and Ptch1+/− mice. In WT mice, irradiation with 5 Gy of X-rays at P10 induces neurogenesis deficit and astrogliosis, associated with deregulation of genes involved in the injury response (A2AR and ep300 upregulated; Alk and Cxcl1, downregulated). In Ptch1+/− mice we detected a protective role of constitutive Shh pathway activation on neurogenesis deficits and astrogliosis, that was associated with the deregulation of a large number of proneural genes and possibly with a switch from astroglia toward a neuronal cell fate that might contribute to the restoration of neurogenesis.

Candidate Homo sapiens genes, from OCR of the figure and alias matching: PTCH1, SHH, ADORA2A, EP300, ALK, CXCL1, FGF2, PAFAH1B1, PTN, NRG1
Candidate Mus musculus genes, from OCR of the figure and alias matching: Gy, Ptch1, Shh, Adora2a, Ep300, Alk, Cxcl1, Fgf2, Pafah1b1, Ptn, Nrg1
